Creatinine
Eisenia fetida, Comparative Toxicogenomics Database, MeSH D003404

Effects on cell and tissue processes:
- [tebuconazole affects creatinine metabolic process] which results in decreased abundance of Creatinine, in Body Regions (PMID 32151865)
